AURKC: innate immunity interactions
Curated in InnateDB. Organism: Homo sapiens.

Phosphorylation of AURKC by SRPK1 (phosphorylation reaction; SRPK1 as enzyme, AURKC as enzyme target). protein kinase assay, PMID 23602568